Implication of the primary cilium in cancer hallmarks
Primary Cilium in Cancer Hallmarks. Lucilla Fabbri, et al. Int J Mol Sci. 2019 Mar;20(6):1336. PMC6471594, Figure 5

Implication of the primary cilium in cancer hallmarks. In cancer, the presence or absence of the primary cilium can influence cell metabolism, cell invasion, and resistance to cell death, as discussed in the text. Despite the role of the endothelial primary cilia in vessel remodeling, the role of the primary cilium in tumor angiogenesis is not yet known. ATP: Adenosine triphosphate; CSCs: Cancer stem cells; EMT: Epithelial-to-mesenchymal transition; HH: Hedgehog pathway; MAPK: mitogen-activated protein kinase pathway; NADH: Reduced nicotinamide adenine dinucleotide.

Text mining of the figure suggests these Homo sapiens genes: MAPK11, MAPK8, MAPK9, MAPK3, MAPK13, MAPK10, MAPK12, MAPK1, MAPK14
